# DMXB-A
KEGG compound C19905
Also called: GTS-21; 2,4-Dimethoxybenzylidene anabaseine

Properties
- Formula: C19H20N2O2
- Exact mass: 308.1525
- Mol weight: 308.37

Cross-references
- PubChem: 135626371
- ChEBI: 188219
- PDB-CCD: ZY7[PDBj]
